HAL (Homo sapiens): relations recorded in HumanCyc
These relations were computed from reaction records, so a cited paper may support only one of the underlying steps.

HAL catalyses a step that follows the step catalysed by SLC38A5 [PMID 8530107, 10823827, 12845534, 18195088].
HAL catalyses a step that precedes the step catalysed by CPS1 [PMID 6249820, 7248316, 8530107]; GLUL [PMID 8530107, 8551033, 9359847, 15806399, 16267323, 18005987]; GMPR [PMID 8530107]; GMPR2 [PMID 8530107]; GNPDA1 [PMID 8530107]; GNPDA2 [PMID 8530107].